Organism: Homo sapiens

Regulation collected from pathway and interaction resources:
- Binding partners, no direction known: KXD1 [HINT, HPRD, IntAct; PMID 33961781, 16189514]; PIK3R1 [DOMINO, SPIKE; PMID 17474147]; ZNF250 [HuRI, IntAct; PMID 25416956, 32296183]; ZNF490 [HuRI, IntAct; PMID 25416956, 31515488, 32296183]

Intercellular roles and location: intracellular

Target: ZC4H2
Identifier: Q9NQZ6
Protein name: Zinc finger C4H2 domain-containing protein